tabun
Macaca fascicularis, Comparative Toxicogenomics Database, MeSH C009374

Tabun results in decreased activity of protein:
- ACHE (PMID 20888357)
